# Cytochrome P450 1B1 (gene CYP1B1, UniProt Q64678, HMDBP13435); also called CYPIB1, Cytochrome P450RAP, Hydroperoxy icosatetraenoate dehydratase

Organism: Rattus norvegicus
EC: 1.14.14.1, 4.2.1.152
Specific function: A cytochrome P450 monooxygenase involved in the metabolism of various endogenous substrates, including fatty acids, steroid hormones and vitamins (By similarity). Mechanistically, uses molecular oxygen inserting one oxygen atom into a substrate, and reducing the second into a water molecule, with two electrons provided by NADPH via cytochrome P450 reductase (NADPH--hemoprotein reductase) (By similarity). Exhibits catalytic activity for the formation of hydroxyestrogens from 17beta-estradiol (E2), namely 2- and 4-hydroxy E2 (PubMed:23821647). Metabolizes testosterone and progesterone to B or D ring hydroxylated metabolites (By similarity). May act as a major enzyme for all-trans retinoic acid biosynthesis in extrahepatic tissues. Catalyzes two successive oxidative transformation of all-trans retinol to all-trans retinal and then to the active form all-trans retinoic acid (By similarity). Catalyzes the epoxidation of double bonds of certain PUFA. Converts arachidonic acid toward epoxyeicosatrienoic acid (EpETrE) regioisomers, 8,9-, 11,12-, and 14,15- EpETrE, that function as lipid mediators in the vascular system (PubMed:20972997). Additionally, displays dehydratase activity toward oxygenated eicosanoids including hydroperoxyeicosatetraenoates (HpETEs). This activity is independent of cytochrome P450 reductase, NADPH, and O2 (By similarity). Also involved in the oxidative metabolism of xenobiotics, particularly converting polycyclic aromatic hydrocarbons and heterocyclic aryl amines procarcinogens to DNA-damaging products (By similarity). Plays an important role in retinal vascular development. Under ambient/hyperoxic O2 conditions, promotes angiogenesis and capillary morphogenesis of retinal endothelial cells and pericytes, likely by metabolizing the oxygenated products symptomatic of oxidative stress (By similarity). Also, contributes to oxidative homeostasis and ultrastructural organization and function of trabecular meshwork tissue through modulation of POSTN expression (By similarity).
Domains: p450 (PF00067)

## Reactions
RH+reduced flavoprotein + Oxygen = ROH+oxidized flavoprotein + Water (experimental data)

## Pathways
arachidonate metabolism; Chemical carcinogenesis - DNA adducts (map05204); Chemical carcinogenesis - reactive oxygen species (map05208); Chemical carcinogenesis - receptor activation (map05207); Metabolism of xenobiotics by cytochrome P450 (map00980); MicroRNAs in cancer (map05206); Ovarian steroidogenesis (map04913); retinol metabolism; Steroid hormone biosynthesis (map00140); Tryptophan metabolism (map00380)

## Associated metabolites
Epoxyeicosatrienoic acid

## Gene Ontology
Biological process: DNA modification; cellular response to organic cyclic compound; positive regulation of translation; positive regulation vascular endothelial growth factor production; intrinsic apoptotic signaling pathway in response to oxidative stress; positive regulation of DNA biosynthetic process; response to dexamethasone stimulus; arachidonic acid metabolic process; retina vasculature development in camera-type eye; endothelial cell-cell adhesion; endothelial cell migration; adrenal gland development; estrogen metabolic process; positive regulation of angiogenesis; response to steroid hormone stimulus; regulation of reactive oxygen species metabolic process; benzene-containing compound metabolic process; trabecular meshwork development; retinal blood vessel morphogenesis; response to indole-3-methanol; positive regulation of receptor signaling pathway via JAK-STAT; membrane lipid catabolic process; ganglion development; cellular response to progesterone stimulus; cellular response to luteinizing hormone stimulus; cellular response to cortisol stimulus; blood vessel morphogenesis; estrous cycle; positive regulation of smooth muscle cell migration; negative regulation of cell proliferation; male gonad development; steroid metabolic process; collagen fibril organization; retinol metabolic process; positive regulation of apoptotic process; xenobiotic metabolic process; response to nutrient; retinal metabolic process; cell adhesion; negative regulation of cell adhesion mediated by integrin; positive regulation of reactive oxygen species metabolic process; negative regulation of cell migration; response to organic cyclic compound; response to organic substance; cellular response to tumor necrosis factor; angiogenesis; cellular aromatic compound metabolic process; response to follicle-stimulating hormone stimulus; negative regulation of NF-kappaB transcription factor activity; response to toxin; cellular response to hydrogen peroxide; cellular response to cAMP; nitric oxide biosynthetic process; response to estradiol stimulus; toxin metabolic process; response to arsenic-containing substance
Cellular component: mitochondrion; endoplasmic reticulum membrane; nucleus; intracellular membrane-bounded organelle
Molecular function: estrogen 16-alpha-hydroxylase activity; hydroperoxy icosatetraenoate dehydratase activity; iron ion binding; oxidoreductase activity; oxidoreductase activity, acting on paired donors, with incorporation or reduction of molecular oxygen, reduced flavin or flavoprotein as one donor, and incorporation of one atom of oxygen; aromatase activity; heme binding; monooxygenase activity

## References
PMID 7744798, PMID 7788849, PMID 20972997, PMID 21867498, PMID 21785971, PMID 23026235, PMID 23821647